Set: BRANCO-PRICE_9HS_IP_UP
Species: Arabidopsis thaliana
Database: PlantGSEA
Description: Increase exclusively after 9HS_IP (Table S4 PubmedID:18665916)
Collection: Literature

Genes (293):
ACD32.1, ACHT1, ACS6, ADF6, ADG1, ADR1-L2, AGAL1, AMT1;1, AOC1, AOC2, APC2, APK2B, APR2, APR3, AT1G05340, AT1G09060, AT1G13750, AT1G13930, AT1G13990, AT1G16180, AT1G16840, AT1G17860, AT1G18470, AT1G19020, AT1G20110,
AT1G21680, AT1G22930, AT1G30260, AT1G33970, AT1G34220, AT1G54050, AT1G63840, AT1G65020, AT1G66080, AT1G66260, AT1G67360, AT1G67910, AT1G69680, AT1G69840, AT1G70420, AT1G70590, AT1G72060, AT1G72070, AT1G72800, AT1G72890, AT1G73240, AT1G73655, AT1G75280, AT1G75340, AT1G76570,
AT1G76590, AT1G76700, AT1G77770, AT2G02570, AT2G15695, AT2G15830, AT2G15960, AT2G16630, AT2G17280, AT2G21130, AT2G21250, AT2G21260, AT2G22690, AT2G25950, AT2G27260, AT2G28720, AT2G29500, AT2G31040, AT2G32240, AT2G36220, AT2G36330, AT2G37470, AT2G37540, AT2G38410, AT2G46550,
AT3G03020, AT3G07720, AT3G11930, AT3G12350, AT3G15570, AT3G15630, AT3G17800, AT3G18500, AT3G19240, AT3G22060, AT3G22240, AT3G27110, AT3G27880, AT3G43230, AT3G44190, AT3G47160, AT3G47550, AT3G48880, AT3G51130, AT3G59300, AT3G59350, AT3G60520, AT3G62550, AT4G00500, AT4G01870,
AT4G02340, AT4G02940, AT4G09150, AT4G13180, AT4G15470, AT4G15610, AT4G16146, AT4G17370, AT4G18280, AT4G18810, AT4G19390, AT4G19860, AT4G19880, AT4G20860, AT4G21580, AT4G23493, AT4G26130, AT4G29070, AT4G33920, AT4G34090, AT4G36530, AT5G03350, AT5G08570, AT5G13240, AT5G13360,
AT5G13370, AT5G14730, AT5G17380, AT5G17650, AT5G19430, AT5G25930, AT5G26710, AT5G27280, AT5G35735, AT5G40690, AT5G42740, AT5G48570, AT5G51830, AT5G51980, AT5G54930, AT5G58800, AT5G61510, AT5G61820, AT5G62150, AT5G62200, AT5G63680, AT5G64250, AT5G66930, AtATG18a, AtCDC48B,
ATSPS4F, BBX8, BGLU25, BI1, BZO2H1, C4H, CAD1, CBL1, CCL, CHIP, CIPK9, CLPX, CMPG1, Cpn60beta4, CRF8, CT-BMY, CYP72A15, DHAR2, DHS2, DYL1, ECS1, ELF4, ERD15, ERD5, ETFBETA,
FBA6, FBP, FC2, Fes1A, FMN/FHY, FMO, FTSH8, FUS12, GDI2, GLB3, GPX6, GRXS13, GSTF8, GSTU1, GSTU24, GSTU25, GSTU7, GSTZ1, HIR1, Hop3, HSF A4A, HSFA3, HSP70, ICK5, IP5PII,
JMJD5, KING1, LACS7, LEA14, LEJ1, LHCB4.3, LOX2, LZF1, MAPKKK14, MBD10, MC3, MEE13, MLO2, MYR1, NAC053, NAC102, NADP-ME2, NHL1, NSL1, NUDT3, OPR1, OPR2, ORP3C, OST1, PAP17,
PBL1, PCME, PEX11C, PEX11D, PFK7, PGM, PHS2, PIP, PKT3, PLDDELTA, PLP3a, PMAT1, PME31, PMSR2, PP2-B1, PPa4, PPC1, PRP39, PTAC17, PUX1, RAE1, RAN-1, RAN2, RD19, RD26,
RGLG4, RVE2, S6K2, SAG20, SAT32, SBE2.1, SCL1, SCL5, SCPL49, SDR1, SEOa, SERAT2;2, SERK2, SEX4, SGR2, SHA1, SHM7, SIG4, SNRK2.3, SOUL-1, SPD1, SQD1, STE1, SYP121, TCH3,
TCH4, TGA3, UBC17, UBQ3, UGP2, UGT73B2, UGT73B3, UGT75B1, UGT76E11, UGT84A3, UGT87A2, UNE16, VHA-A3, WCRKC1, WRKY25, XBAT34, XBAT35, ZAR1
